YGR038C-A (SGD:S000007407)
Organism: Saccharomyces cerevisiae S288C
Type: Gene Ontology causal activity model

Annotated activities:
- YGR038C-A has RNA binding [PMID 9582191]
- YGR038C-A acts in retrotransposition [PMID 9582191]
Other statements:
- YGR038C-A (located in retrotransposon nucleocapsid) [PMID 9582191]